microRNA: mmu-miR-183-3p
Species: Mus musculus
Database: miRTarBase
Content: experimentally tested microRNA to target interactions; genes are those of the organism named

Repressed targets with strong evidence (1):
- Per2 (period circadian clock 2): Luciferase reporter assay, qRT-PCR, Western blotting; PMID 33443164
